MNXR203951: reaction in the MetaNetX namespace

Reaction: 3-S-hydroxy-pravastatin-CoA (MNXM1581189) [side 1] = 3-S-hydroxy-pravastatin-CoA (MNXM1581189) [side 2]
Mass and charge balanced. Transport between compartments.
Compounds:
- 3-S-hydroxy-pravastatin-CoA (MNXM1581189; vmhM:3hpvscoa), C44H67N7NaO23P3S, charge -4, SMILES CC(O)C(C)C(=O)OC1CC(O)C=C2C=CC(C)C(CCC(O)CC(O)CC(=O)SCCN=C([O-])CCN=C([O-])C(O)C(C)(C)COP(=O)(O)OP(=O)(O)OCC3OC(N4C=NC5=C(N)N=CN=C54)C(O)C3OP(=O)([O-])[O-])C21.[H].[Na]

The same reaction in each source database:
- VMH 3HPVSCOAitm: 3-S-hydroxy-pravastatin-CoA [mitochondrion] => 3-S-hydroxy-pravastatin-CoA [cytosol]
- VMH 3HPVSCOAitx: 3-S-hydroxy-pravastatin-CoA [cytosol] => 3-S-hydroxy-pravastatin-CoA [peroxisome]
